Curated lipid reactions of one Homo sapiens enzyme (SwissLipids):

- CoA + malonate + ATP => diphosphate + AMP + malonyl-CoA [RHEA:32140]
- ATP + tetracosanoate + CoA => diphosphate + AMP + tetracosanoyl-CoA [RHEA:33640]

Together, these records describe ACSF3 (Malonate--CoA ligase ACSF3, mitochondrial, Q4G176), Homo sapiens.